Protein TolB (tolB, b0740, UniProt P0A855)

Organism: Escherichia coli K-12 MG1655
General function: proteolysis
Specific function: Involved in the TonB-independent uptake of group A colicins (colicins A, E1, E2, E3 and K). Necessary for the colicins to reach their respective targets after initial binding to the bacteria.

Gene Ontology:
Function: bacteriocin transport; membrane; outer membrane-bounded periplasmic space; periplasmic space; protein import; protein transport; proteolysis